EPHB1
Organism: Homo sapiens

Complexes listed under this subunit:
1. EPHB1 x9 [PDB; PDB:5mja, PDB:5mjb, PDB:3zfx]